Carbendazim: biotransformation pathway (enviPath, EAWAG-SOIL)

Carbendazim disappearance in [aerobic] soil was characterized by the formation of CO2 ( 30 - 40 % after 250 days) and unextractable residues (up to 70 % after 28 days). Metabolite 2-AB occured only in traces under sterile and non-sterile conditions and amounted to 2 - 8 % after 250 days. It is faster degraded than parent compound and can be regarded as not being relevant in soils.